MIR125B2: innate immunity interactions
Curated in InnateDB. Organism: Homo sapiens.

- APEX1 interacts with MIR125B2 (physical association; MIR125B2 dna). chromatin immunoprecipitation assay, epithelial cell, prostate cancer cell line, PMID 25728837
- KDM1A interacts with MIR125B2 (physical association; MIR125B2 dna). chromatin immunoprecipitation assay, epithelial cell, prostate cancer cell line, PMID 25728837
- NKIRAS2 interacts with MIR125B2 (transcriptional regulation; MIR125B2 rna, NKIRAS2 rna). enzymatic study, macrophage, ascites, PMID 20351193
- OGG1 interacts with MIR125B2 (physical association; MIR125B2 dna). chromatin immunoprecipitation assay, epithelial cell, prostate cancer cell line, PMID 25728837
- POLR2A interacts with MIR125B2 (physical association; MIR125B2 dna). chromatin immunoprecipitation assay, epithelial cell, prostate cancer cell line, PMID 25728837
- TOP2A interacts with MIR125B2 (physical association; MIR125B2 dna). chromatin immunoprecipitation assay, epithelial cell, prostate cancer cell line, PMID 25728837